SynGO synapse annotation of Sptbn2
GO-CAM causal activity model. Organism: Mus musculus.
Rationale: This figures shows the immuno-EM localisation of brain-specific spectrin(240/235) (also called fodrin or calspectrin, that was later renamed to Spectrin beta II). The antibody labels axons (Fig4A,B) and axon terminals (Fig4D,E) specifically with little labelling of dendrites or spines. Preimmune serum does not show positive signal (Fig4F).. Experimental description: "Figure 4. Electron micrograph of the cerebellar cortex of adult mouse."

Annotated activities:
1. activity of Sptbn2 [PMID 3531427]
   occurs in: presynapse (part of cerebellum) [PMID 3531427]

Gene products: Sptbn2